# DFFB
Organism: Homo sapiens
Identifier: O76075
Protein name: DNA fragmentation factor subunit beta

Regulation collected from pathway and interaction resources:
1. DFFA (DNA fragmentation factor subunit alpha) inhibits DFFB [BioGRID, CA1, Cui2007, HINT, HPRD, HuRI, IntAct, SIGNOR, SPIKE, Wang; PMID 10527860, 15572351, 12655299, 9422513, 11371636, 17353931, 19882353, 33961781, 9108473, 9422506, 10409614, 10527861, 10932250, 32296183, 17145710]
2. CASP3 (Caspase-3) activates DFFB [ACSN, SIGNOR, SPIKE, Wang; PMID 9108473, 9422506]
3. CASP3 complex activates DFFB [SIGNOR; PMID 9108473]
4. CREB1 (Cyclic AMP-responsive element-binding protein 1) activates DFFB [SPIKE; PMID 20864035]
5. Signalling regulators without a cited paper, each activates DFFB: CASP7 [Wang]

Intercellular roles and location: intracellular